Reaction: S-Adenosyl-L-methionine + L-Noradrenaline <-> S-Adenosyl-L-homocysteine + L-Normetanephrine (SABIO-RK)